A KEGG ortholog group

## Pathways
- Autophagy - animal (map04140)
- Endocytosis (map04144)
- AMPK signaling pathway (map04152)
- Tight junction (map04530)
- Pancreatic secretion (map04972)
- Amyotrophic lateral sclerosis (map05014)
- Pathways of neurodegeneration - multiple diseases (map05022)

## Functional classification
- KEGG Orthology (KO) > Brite Hierarchies > Protein families: genetic information processing > Membrane trafficking
- KEGG Orthology (KO) > Brite Hierarchies > Protein families: genetic information processing > Chromosome and associated proteins
- KEGG Orthology (KO) > Brite Hierarchies > Protein families: signaling and cellular processes > Exosome
- KEGG Orthology (KO) > Brite Hierarchies > Protein families: signaling and cellular processes > GTP-binding proteins
- Membrane trafficking > Exocytosis > Small GTPases and associated proteins > Rab GTPases
- Membrane trafficking > Autophagy > Other autophagy associated proteins > Rab GTPases
- Chromosome and associated proteins > Eukaryotic type > Centrosome formation proteins > Other centrosome associated proteins
- Exosome > Exosomal proteins > Exosomal proteins of haemopoietic cells  (B-cell, T-cell, DC-cell, reticulocyte, and mast cell)
- Exosome > Exosomal proteins > Exosomal proteins of other body fluids (saliva and urine)
- Exosome > Exosomal proteins > Exosomal proteins of colorectal cancer cells
- GTP-binding proteins > Small (monomeric) G-proteins > Rab Family > Rab8/10/13 [OT]

This ortholog is Ras-related protein Rab-8A.
KEGG ortholog K07901
Symbol: RAB8A, MEL

## Genes in model organisms
- Homo sapiens (human): RAB8A
- Mus musculus (house mouse): Rab8a
- Drosophila melanogaster (fruit fly): Rab8
- Caenorhabditis elegans (nematode): rab-8
- Saccharomyces cerevisiae (budding yeast): SEC4
- Arabidopsis thaliana (thale cress): RABE1e, RABE1c, RAB8, RAB8C, AT5G59840
- Rattus norvegicus (rat): Rab8a
- Danio rerio (zebrafish): rab8a
- Schizosaccharomyces pombe (fission yeast): ypt2
- Oryza sativa japonica (Japanese rice): 4334590, 4339021, 4342644, 4342802

## References
- Bryant DM et al. A molecular network for de novo generation of the apical surface and lumen. Nat Cell Biol 12:1035-45 (2010) doi:10.1038/ncb2106
- Zahraoui A et al. A small rab GTPase is distributed in cytoplasmic vesicles in non polarized cells but colocalizes with the tight junction marker ZO-1 in polarized epithelial cells. J Cell Biol 124:101-15 (1994) PMID:8294494
